N-(8'-oxogeranyl)-L-glutamate (cpd39525) in ModelSEED biochemistry

formula C15H22NO5, charge -1; SMILES C/C(C=O)=C\CC/C(C)=C/C[NH2+][C@@H](CCC(=O)[O-])C(=O)[O-]; InChIKey LASAIISDRHGWAN-KCXYUNALSA-M

MetaCyc CPD-22530; ChEBI 176972

Formed in:
- O2 + N-(8'-hydroxygeranyl)-L-glutamate + reduced [NADPH--hemoprotein reductase] <=> 2 H2O + H+ + N-(8'-oxogeranyl)-L-glutamate + oxidized [NADPH--hemoprotein reductase] (rxn56477)
- O2 + Reduced flavin + N-(8'-hydroxygeranyl)-L-glutamate <=> 2 H2O + H+ + Flavin + N-(8'-oxogeranyl)-L-glutamate (rxn59747)
Consumed in:
- O2 + N-(8'-oxogeranyl)-L-glutamate + reduced [NADPH--hemoprotein reductase] <=> H2O + 2 H+ + N-(7'-carboxy-7'-demethylgeranyl)-L-glutamate + oxidized [NADPH--hemoprotein reductase] (rxn56478)
- O2 + Reduced flavin + N-(8'-oxogeranyl)-L-glutamate <=> H2O + 2 H+ + Flavin + N-(7'-carboxy-7'-demethylgeranyl)-L-glutamate (rxn60511)